Caption: Mechanism of heavy metal imparts endothelial inflammation. ROS generation induced by metal exposure from various pathways, which activates an inflammatory cascade via NF-kB, mediated signaling, which triggers the inflammatory gene transcriptions and augments the expression of the pro-inflammatory cytokines such as (TNF-α, IL-1, IL-6, and IL-12). Further, TNF-activation phosphorylated IkB and induced activation of the NF-kB pathway. Thus aggravates the inflammatory and oxidative cycle leading eventually to endothelial dysfunction and promoting CSVD. Abbreviations: TNF: Tumor Necrosis Factor, IL-1: Interleukin-1, IL-6: Interleukin-6, IL-12: Interleukin-12, ROS: Reactive oxygen species, NADPH oxidase: nicotinamide adenine dinucleotide phosphate oxidase, IkB kinase: Inhibitor of kB, NF-κB: nuclear factor kappa B.
Paper: Heavy Metal-Induced Cerebral Small Vessel Disease: Insights into Molecular Mechanisms and Possible Reversal Strategies. Jayant Patwa, et al. Int J Mol Sci. 2020 Jun;21(11):3862. PMC7313017, F3
Pathway figure: Heavy metal imparts endothelial inflammation
